HK3 (Homo sapiens): relations recorded in Comparative Toxicogenomics Database
Pathway Commons computed the links between genes from records about chemicals. Many just mean that two genes share a chemical or a treatment in the cited papers.

HK3 is affected by 17beta-estradiol [PMID 31614463]; 4,4'-sulfonyldiphenol [PMID 31121516]; Arsenic Trioxide [PMID 19128835]; CGP 52608 [PMID 28238834]; S-(1,2-dichlorovinyl)-L-cysteine [PMID 35811015]; aflatoxin B1 [PMID 27153756]; all-trans-retinoic acid [PMID 15498508, 16054129, 33167477]; aristolochic acid A [PMID 33212167]; benzo[a]pyrene [PMID 27901495]; bisphenol A [PMID 31121516, 31715268, 32145629, 35192832]; bisphenol F [PMID 31121516]; lipopolysaccharide [PMID 35811015]; niclosamide [PMID 36318118]; ozone [PMID 35430440]; sodium arsenite [PMID 23648393]; sodium dichromate [PMID 17685462]; tamibarotene [PMID 15498508]; testosterone [PMID 33359661]; valproic acid [PMID 29154799].
HK3 is in a complex with RORA.